LTV1 (SGD:S000001626)
Organism: Saccharomyces cerevisiae S288C
Type: Gene Ontology causal activity model

Annotated activities:
- LTV1 acts in cellular response to oxidative stress [mutant phenotype: PMID 15611164]
- LTV1 acts in ATP export [mutant phenotype: PMID 26585826]
- LTV1 acts in ribosomal small subunit biogenesis [mutant phenotype: PMID 15611164]
- LTV1 acts in ribosomal small subunit export from nucleus [genetic interaction: PMID 16888326]
- LTV1 acts in response to osmotic stress [mutant phenotype: PMID 15611164]
- LTV1 has no recorded molecular function [no data found: GO_REF:0000015]
Other statements:
- LTV1 (located in cytoplasm) [high throughput direct assay: PMID 14562095]
- LTV1 (located in late endosome membrane) [direct assay: PMID 16732272]
- LTV1 (located in nucleus) [direct assay: PMID 16888326]
- LTV1 (part of Ragulator complex) [direct assay: PMID 16732272]
- LTV1 (part of preribosome, small subunit precursor) [direct assay: PMID 16738661]